Equation: N-terminal L-methionyl-L-asparaginyl-[protein] + acetyl-CoA = N-terminal N(alpha)-acetyl-L-methionyl-L-asparaginyl-[protein] + CoA + H(+)
Left side:
- N-terminal L-methionyl-L-asparaginyl-[protein]: GENERIC:12694; reactive part N-terminal L-methionyl-L-asparagine residue (CHEBI:133356)
- acetyl-CoA [acetyl-CoA(4−)]: CHEBI:57288; formula C23H34N7O17P3S, charge -4; SMILES CC(=O)SCCNC(=O)CCNC(=O)[C@H](O)C(C)(C)COP(=O)([O-])OP(=O)([O-])OC[C@H]1O[C@@H](n2cnc3c(N)ncnc32)[C@H](O)[C@@H]1OP(=O)([O-])[O-]
Right side:
- N-terminal N(alpha)-acetyl-L-methionyl-L-asparaginyl-[protein]: GENERIC:12695; reactive part N-terminal N(alpha)-acetyl-L-methionyl-L-asparagine residue (CHEBI:133358)
- CoA [coenzyme A(4−)]: CHEBI:57287; formula C21H32N7O16P3S, charge -4; SMILES CC(C)(COP(=O)([O-])OP(=O)([O-])OC[C@H]1O[C@@H](n2cnc3c(N)ncnc32)[C@H](O)[C@@H]1OP(=O)([O-])[O-])[C@@H](O)C(=O)NCCC(=O)NCCS
- H(+) [hydron]: CHEBI:15378; formula H, charge 1; SMILES [H+]
Reaction SMILES (left to right): *C(=O)[C@H](CC(N)=O)NC(=O)[C@@H]([NH3+])CCSC.CC(=O)SCCNC(=O)CCNC(=O)[C@H](O)C(C)(C)COP(=O)([O-])OP(=O)([O-])OC[C@H]1O[C@@H](N2C=NC3=C2N=CN=C3N)[C@H](O)[C@@H]1OP(=O)([O-])[O-]>>*C(=O)[C@H](CC(N)=O)NC(=O)[C@H](CCSC)NC(C)=O.CC(C)(COP(=O)([O-])OP(=O)([O-])OC[C@H]1O[C@@H](N2C=NC3=C2N=CN=C3N)[C@H](O)[C@@H]1OP(=O)([O-])[O-])[C@@H](O)C(=O)NCCC(=O)NCCS.[H+]
Status: approved, chemically balanced.
Specific form of: N-terminal L-methionyl-[protein] + acetyl-CoA = N-terminal N(alpha)-acetyl-L-methionyl-[protein] + CoA + H(+) (RHEA:75239)

Enzymes curated in Swiss-Prot (9 proteins, 9 organisms):
- Arabidopsis thaliana (Mouse-ear cress): NAA20 (Q8LGI8; experimental; PMID:25966763)
- Homo sapiens (Human): NAA20 (P61599; experimental; PMID:18570629, PMID:34230638)
- Saccharomyces cerevisiae (strain ATCC 204508 / S288c) (Baker's yeast): NAT3 (Q06504; experimental; PMID:10545125)
- Danio rerio (Zebrafish) (Brachydanio rerio): naa20 (Q58ED9; by similarity)
- Macaca fascicularis (Crab-eating macaque) (Cynomolgus monkey): NAA20 (Q2PFM2; by similarity)
- Mus musculus (Mouse): Naa20 (P61600; by similarity)
- Schizosaccharomyces pombe (strain 972 / ATCC 24843) (Fission yeast): naa20 (O74457; by similarity)
- Xenopus laevis (African clawed frog): naa20 (Q7ZXR3; by similarity)
- Xenopus tropicalis (Western clawed frog) (Silurana tropicalis): naa20 (Q6P632; by similarity)

Literature: PMID:25163837, PMID:18570629, PMID:25966763, PMID:10545125, PMID:24244708

Enzyme classification: EC 2.3.1.254, N-terminal methionine N(alpha)-acetyltransferase NatB
Gene Ontology function: GO:0120518 protein N-terminal-methionine acetyltransferase activity
Cross-references: MetaCyc RXN-17850
Rhea entry RHEA:50484.
